Organism: Hyphomonas neptunium (strain ATCC 15444)

Sub-pathway: 7,8-dihydroneopterin triphosphate from GTP
Step 1 of 1: GTP cyclohydrolase 1, gene folE (HNE_3203), UniProt Q0BXB5, EC 3.5.4.16
  GTP + H2O = 7,8-dihydroneopterin 3'-triphosphate + formate + H(+) [RHEA:17473]
  Evidence for the pathway: by sequence model

Pathway: 7,8-dihydroneopterin triphosphate biosynthesis (cofactor biosynthesis) in Hyphomonas neptunium (strain ATCC 15444).
